EC 1.1.1.39: malate dehydrogenase (decarboxylating) (BRENDA) (part 2 of 3)
Reaction: (S)-malate + NAD+ = pyruvate + CO2 + NADH

Aktas, D.F.; Cook, P.F. Proper positioning of the nicotinamide ring is crucial for the Ascaris suum malic enzyme reaction (2008), Biochemistry, 47, 2539-2546.
Organisms: Ascaris suum
Reaction and mechanism: (S)-malate + NAD+ = pyruvate + CO2 + NADH + H+ (acid-base chemical mechanism for Ascaris suum malic enzyme)
Natural substrates and products: (S)-malate + NAD+ <=> pyruvate + CO2 + NADH
Substrates and products: (S)-malate + NAD+ <=> pyruvate + CO2 + NADH (the mitochondrial NAD-malic enzyme catalyzes the oxidative decarboxylation of malate to pyruvate and CO2)
Cofactors: NAD+ (binding structure, overview); NADH
Metals and ions: Mn2+ (activates mutant N434A)
KM: primary deuterium and 13C kinetic isotope effects, kinetics, and kinetic mechanism of wild-type and mutant enzymes, overview; 0.5 mM for (S)-malate (pH 7.0, 25°C, mutant N434A, in presence of Mn2+); 0.8 mM for NAD+ (pH 7.0, 25°C, wild-type enzyme); 0.8 mM for (S)-malate (pH 7.0, 25°C, wild-type enzyme); 1.3 mM for (S)-malate (pH 7.0, 25°C, mutant S433A); 1.6 mM for NAD+ (pH 7.0, 25°C, mutant S433A); 1.7 mM for NAD+ (pH 7.0, 25°C, mutant N479S); 1.7 mM for (S)-malate (pH 7.0, 25°C, mutant N479S); 1.8 mM for NAD+ (pH 7.0, 25°C, mutant N479Q); 1.8 mM for (S)-malate (pH 7.0, 25°C, mutant N479Q); 2 mM for NAD+ (pH 7.0, 25°C, mutant N434A, in presence of Mn2+); 2.2 mM for (S)-malate (pH 7.0, 25°C, mutant N434M); 3 mM for NAD+ (pH 7.0, 25°C, mutant N434M); 4.3 mM for (S)-malate (pH 7.0, 25°C, mutant N434Q); 5 mM for NAD+ (pH 7.0, 25°C, mutant N434Q)
Localisation: mitochondrion
Variants: N434A (site-directed mutagenesis, the interaction of the 434 position residue with malate is lost in the mutant, causing malate to reorient itself, leading to a slower decarboxylation); N434E (site-directed mutagenesis, the longer glutamine side chain sticks into the active site and causes a change in the position of malate and/or NAD+ resulting in more than a 10000fold decrease in V/Et for the mutant enzyme compared to the wild-type enzyme); N434M (site-directed mutagenesis, the longer methionine side chain sticks into the active site and causes a change in the position of malate and/or NAD+ resulting in more than a 10000fold decrease in V/Et for the mutant enzyme compared to the wild-type enzyme); N479Q (site-directed mutagenesis, the stepwise oxidative decarboxylation mechanism observed for the wild-type enzyme changed to a concerted one, which is totally rate limiting, for the N479Q mutant enzyme); N479S (site-directed mutagenesis, the mutant with the shorter serine side chain shows very similar values of KNAD+, Kmalate, and isotope effects relative to the wild-type enzyme, but V/Et is decreased 2000fold due to an increased freedom of rotation, resulting in nonproductively bound cofactor); S433A (site-directed mutagenesis, KNAD+ for the S433A mutant enzyme is increased by 80fold compared to the wild-type enzyme); S433C (site-directed mutagenesis, the mutant enzyme exhibits 9fold and 500fold increases in Kmalate and KNAD, respectively, compared to the wild-type enzyme)
pH optimum: 7 (assay at)
Temperature optimum: 25 °C (assay at)
Names used: malic enzyme; mitochondrial NAD-malic enzyme

Chang, H.C.; Chen, L.Y.; Lu, Y.H.; Li, M.Y.; Chen, Y.H.; Lin, C.H.; Chang, G.G. Metal ions stabilize a dimeric molten globule state between the open and closed forms of malic enzyme (2007), Biophys. J., 93, 3977-3988.
Organisms: Homo sapiens
Natural substrates and products: (S)-malate + NAD+ <=> pyruvate + CO2 + NADH
Cofactors: NAD+; NADH
Metals and ions: Mn2+ (during the catalytic process of malic enzyme, binding of metal ion induces a conformational change within the enzyme from the open form to an intermediate form, which upon binding of L-malate, transforms further into a catalytically competent closed form)
Inhibitors (-): Urea (denaturation, in 3-5 M urea, the enzyme undergoes a reversible tetramer-dimer-monomer quaternary structural change in an acidic pH environment, which resulted in a molten globule state that is prone to aggregate, Mn2+ protects, overview)
Localisation: mitochondrion
Subunits: tetramer (structure analysis from crystal structure, the enzyme is a tetrameric protein with double dimer quaternary structure, pH dependence of enzyme structure, overview)
pH range: enzyme conformation at different pH values, overview
Names used: mitochondrial NAD+-dependent malic enzyme

Ohno, Y.; Nakamori, T.; Zheng, H.; Suye, S. Reverse reaction of malic enzyme for HCO3- fixation into pyruvic acid to synthesize L-malic acid with enzymatic coenzyme regeneration (2008), Biosci. Biotechnol. Biochem., 72, 1278-1282.
Organisms: Brevundimonas diminuta, Brevundimonas diminuta IFO 13182
Natural substrates and products: (S)-malate + NAD+ <=> pyruvate + CO2 + NADH [Brevundimonas diminuta, Brevundimonas diminuta IFO 13182]
Substrates and products: pyruvate + NAD+ + HCO3- -> (S)-malate + NADH (method optimization of the reverse reaction of the malic enzyme for HCO3- fixation into pyruvic acid to produce L-malic acid with NADH generation including the activity of glucose-6-phosphate dehydrogenase, EC 1.1.1.49, from Leuconostoc mesenteroides) [Brevundimonas diminuta, Brevundimonas diminuta IFO 13182]
Cofactors: NAD+ [Brevundimonas diminuta]; NADH [Brevundimonas diminuta]
Metals and ions: Mg2+ [Brevundimonas diminuta]
Specific activity: 0.989 µmol/min/mg (purified native enzyme, reverse reaction) [Brevundimonas diminuta]
Variants: method optimization of the reverse reaction of the malic enzyme for HCO3- fixation into pyruvic acid to produce L-malic acid with NADH generation including the activity of glucose-6-phosphate dehydrogenase, EC1.1.1.49, from Leuconostoc mesenteroides [Brevundimonas diminuta]
pH optimum: 6 (reverse reaction) [Brevundimonas diminuta]
Temperature optimum: 30 °C (assay at, reverse reaction) [Brevundimonas diminuta]
Purification: native enzyme 44fold [Brevundimonas diminuta]
Application: synthesis (the enzyme is useful for production of L-malic acid with NADH generation including the reverse reaction of malic enzyme and the activity of glucose-6-phosphate dehydrogenase, EC1.1.1.49, from Leuconostoc mesenteroides, overview) [Brevundimonas diminuta]

Pongratz, R.L.; Kibbey, R.G.; Shulman, G.I.; Cline, G.W. Cytosolic and mitochondrial malic enzyme isoforms differentially control insulin secretion (2007), J. Biol. Chem., 282, 200-207.
Organisms: Rattus norvegicus
Natural substrates and products: (S)-malate + NAD+ <=> pyruvate + CO2 + NADH (mitochondrial isozyme ME2 responds to elevated amino acids and serves to supply sufficient pyruvate for increased Krebs cycle flux when glucose is limiting)
Substrates and products: (S)-malate + NAD+ <=> pyruvate + CO2 + NADH
Cofactors: NAD+; NADH
Specific activity: isozyme expression levels, pyruvate cycling and isozyme activity in pancreatic islets, overview
Localisation: mitochondrion (isozyme ME2)
Source tissue: INS-1 832/13 cell; pancreatic beta cell (isozyme ME2); pancreatic islet
Variants: siRNA knockdown of malic enzyme isozyme by 50% affects pyruvate carboxylase flux of the pyruvate derived from glutamate metabolism, insulin secretion in response to membrane depolarization using potassium chloride is unaffected by siRNA knockdown of malic enzyme, overview
Cloning: isozyme expression analysis, overview
Names used: NAD-malic enzyme; NAD-ME2

Tronconi, M.A.; Fahnenstich, H.; Gerrard Weehler, M.C.; Andreo, C.S.; Fluegge, U.I.; Drincovich, M.F.; Maurino, V.G. Arabidopsis NAD-malic enzyme functions as a homodimer and heterodimer and has a major impact on nocturnal metabolism (2008), Plant Physiol., 146, 1540-1552.
Organisms: Arabidopsis thaliana
Protein: NAD-ME2 (Q8L7K9), NAD-ME1 (Q9SIU0) (NAD-ME2 (Q8L7K9): isozyme NAD-ME2; isozyme NAD-ME2 encoded by gene AtNAD-ME2; NAD-ME1 (Q9SIU0): isozyme NAD-ME1; isozyme NAD-ME1 encoded by gene AtNAD-ME1)
Natural substrates and products: (S)-malate + NAD+ <=> pyruvate + CO2 + NADH (the enzyme plays a central role in the metabolite flux through the tricarboxylic acid cycle, overview)
Substrates and products: (S)-malate + NAD+ <=> pyruvate + CO2 + NADH
Cofactors: NAD+; NADH
KM: 0.5 mM for NAD+ (pH 7.4, 30°C, isozyme NAD-ME1); 0.5 mM for NAD+ (pH 7.4, 30°C, isozyme NAD-ME2); 3 mM for (S)-malate (pH 7.4, 30°C, isozyme NAD-ME1); 3 mM for (S)-malate (pH 7.4, 30°C, isozyme NAD-ME2)
kcat: 31.1 s-1 for (S)-malate (pH 7.4, 30°C, isozyme NAD-ME1); 44.1 s-1 for (S)-malate (pH 7.4, 30°C, isozyme NAD-ME2)
Localisation: mitochondrion
Source tissue: leaf (leaf crude extracts contain about 20% higher NAD-ME specific activities at the end of the night period than at the end of the day period, isozyme NAD-ME1 is more abundant during the night period); leaf (leaf crude extracts contain about 20% higher NAD-ME specific activities at the end of the night period than at the end of the day period, isozyme NAD-ME2 is more abundant during the night period); tissue specific expression of the isozyme, overview
Subunits: dimer (2 * 58000, beta-subunit, isozyme NAD-ME2, SDS-PAGE); dimer (2 * 65000, alpha-subunit, isozyme NAD-ME1, SDS-PAGE); the isozyme NAD-ME1 is grouped into the clade that includes enzymes with alpha-subunits with molecular masses of approximately 65 kDa in the plant NAD-ME phylogenetic tree, isozymes NAD-ME1 and NAD-ME2 form both homo- and heterooligomers in vitro and in vivo, overview; the isozyme NAD-ME2 is grouped into the clades with enzymes possessing beta-subunits with molecular masses of approximately 58 kD in the plant NAD-ME phylogenetic tree, isozymes NAD-ME1 and NAD-ME2 form both homo- and heterooligomers in vitro and in vivo, overview
Molecular weight: 58000 Da (2 * 58000, beta-subunit, isozyme NAD-ME2, SDS-PAGE); 65000 Da (2 * 65000, alpha-subunit, isozyme NAD-ME1, SDS-PAGE); 117500 Da (gel filtration, isozyme NAD-ME2); 120000 Da (gel filtration, isozyme NAD-ME1)
pH optimum: 6.4; 6.6
Cloning: gene AtNAD-ME1, DNA and amino acid sequence determination and analysis, phylogenetic tree; gene AtNAD-ME2, DNA and amino acid sequence determination and analysis, phylogenetic tree
Names used: NAD-malic enzyme; NAD-ME1; NAD-ME2

Landete, J.M.; Garcia-Haro, L.; Blasco, A.; Manzanares, P.; Berbegal, C.; Monedero, V.; Zuniga, M. Requirement of the Lactobacillus casei MaeKR two-component system for L-malic acid utilization via a malic enzyme pathway (2010), Appl. Environ. Microbiol., 76, 84-95.
Organisms: Lacticaseibacillus casei, Lacticaseibacillus casei BL23 and ATCC 334
Protein: gene maeE [Lacticaseibacillus casei, Lacticaseibacillus casei BL23 and ATCC 334]
Natural substrates and products: (S)-malate + NAD+ -> pyruvate + NADH + H+ + CO2 [Lacticaseibacillus casei, Lacticaseibacillus casei BL23 and ATCC 334]
Cofactors: NAD+ [Lacticaseibacillus casei]
Function: metabolism (the malic enzyme is involved in the (S)-malate catabolic pathways and the putative gluconeogenic pathways, overview) [Lacticaseibacillus casei]; deletion of either the gene encoding the histidine kinase or the response regulator of the TC system results in the loss of the ability to grow on L-malic acid, thus indicating that the cognate TC system regulates and is essential for the expression of malic enzyme. Expression of maeE is induced in the presence of L-malic acid and repressed by glucose, whereas TC system expression is induced by L-malic acid and is not repressed by glucose [Lacticaseibacillus casei]; physiological function (the malic enzyme pathway enables Lactobacillus casei to grow on L-malic acid., requirement of the MaeKR two-component system for L-malic acid utilization via a malic enzyme pathway, overview) [Lacticaseibacillus casei]
Expression: down-regulated (expression of maeE is repressed by glucose) [Lacticaseibacillus casei]; up-regulated (expression of maeE is induced in the presence of L-malic acid. MaeR binds specifically to a set of direct repeats [5'-TTATT(A/T)AA-3'] in the mae promoter region and activates the expression of the diverging operons maePE and maeKR) [Lacticaseibacillus casei]
Cloning: gene maeE, is encoded in a cluster consisting of two diverging operons, maePE and maeKR, DNA and amino acid sequence determination and analysis, phylogenetic analysis [Lacticaseibacillus casei]
Names used: malic enzyme [Lacticaseibacillus casei]

Tronconi, M.A.; Gerrard Wheeler, M.C.; Maurino, V.G.; Drincovich, M.F.; Andreo, C.S. NAD-malic enzymes of Arabidopsis thaliana display distinct kinetic mechanisms that support differences in physiological control (2010), Biochem. J., 430, 295-303.
Organisms: Arabidopsis thaliana
Protein: NAD-ME2 (Q8L7K9), NAD-ME1 (Q9SIU0) (NAD-ME2 (Q8L7K9): isozyme NAD-ME2; NAD-ME1 (Q9SIU0): isozyme NAD-ME1)
Reaction and mechanism: (S)-malate + NAD+ = pyruvate + CO2 + NADH + H+ (isozyme NAD-ME2 and chimeric mutant NAD-ME1q follow a sequential ordered Bi-Ter mechanism, NAD+ being the leading substrate followed by (S)-malate. Hetereodimer NAD-MEH can bind both substrates randomly. Interaction between NAD-ME1 and -ME2 generates a heteromeric isozyme NAD-MEH with a particular kinetic behaviour); (S)-malate + NAD+ = pyruvate + CO2 + NADH + H+ (isozyme NAD-ME2 and chimeric mutant NAD-ME1q follow a sequential ordered Bi-Ter mechanism, NAD+ being the leading substrate followed by (S)-malate. Isozyme NAD-ME1 and hetereodimer NAD-MEH can bind both substrates randomly. However, NAD-ME1 shows a preferred route that involves the addition of NAD+ first. interaction between NAD-ME1 and -ME2 generates a heteromeric isozyme NAD-MEH with a particular kinetic behaviour)
Natural substrates and products: (S)-malate + NAD+ => pyruvate + NADH + H+ + CO2 (NAD-ME1, -ME2 and -MEH catalyse the reverse reaction of pyruvate reductive carboxylation with very low catalytic activity, supporting the notion that these isoforms act only in (S)-malate oxidation in plant mitochondria); (S)-malate + NAD+ <=> pyruvate + NADH + H+ + CO2 (NAD-ME1, -ME2 and -MEH catalyse the reverse reaction of pyruvate reductive carboxylation with very low catalytic activity, supporting the notion that these isoforms act only in (S)-malate oxidation in plant mitochondria)
Cofactors: NAD+
Metals and ions: Mn2+ (activates); Mn2+ (activates probably)
Inhibitors (-): (S)-malate (isozyme NAD-ME2, competitive); 5'-AMP (isozyme NAD-ME2, competitive versus NAD+, mixed inhibition versus (S)-malate); CO2 (chimeric mutant NAD-ME1q, mixed inhibition versus NAD+ and (S)-malate; isozyme NAD-ME2 and chimeric mutant NAD-ME1q, mixed inhibition versus NAD+ and (S)-malate); product inhibition patterns of isozyme NAD-ME2, overview; product inhibition patterns of isozyme NAD-ME2, overview; NADH (isozyme NAD-ME2, competitive versus NAD+, mixed inhibition versus (S)-malate. NADH shows competitive and mixed-type inhibition versus NAD+ and (S)-malate with chimeric mutant NAD-ME1q; NADH shows competitive and mixed-type inhibition versus NAD+ and (S)-malate with chimeric mutant NAD-ME1q); pyruvate (isozyme NAD-ME2, uncompetitive versus NAD+, mixed inhibition versus (S)-malate. Pyruvate inhibition is uncompetitive with respect to NAD+ and mixed with respect to (S)-malate for the chimeric mutant NAD-ME1q; pyruvate inhibition is uncompetitive with respect to NAD+ and mixed with respect to (S)-malate for the chimeric mutant NAD-ME1q); Tartrate (substrate analogue, isozyme NAD-ME2, uncompetitive versus NAD+, competitive versus (S)-malate)
Ki: 0.041 mM for NADH (versus (S)-malate, pH 6.5, temperature not specified in the publication, isozyme NAD-ME2); 0.15 mM for NADH (versus NAD+, pH 6.5, temperature not specified in the publication, isozyme NAD-ME2); 0.45 mM for 5'-AMP (versus NAD+, pH 6.5, temperature not specified in the publication, isozyme NAD-ME2); 0.8 mM for Tartrate (versus (S)-malate, pH 6.5, temperature not specified in the publication, isozyme NAD-ME2); 1.5 mM for 5'-AMP (versus (S)-malate, pH 6.5, temperature not specified in the publication, isozyme NAD-ME2); 3 mM for CO2 (versus NAD+, pH 6.5, temperature not specified in the publication, isozyme NAD-ME2); 4 mM for Tartrate (versus NAD+, pH 6.5, temperature not specified in the publication, isozyme NAD-ME2); 7 mM for CO2 (versus (S)-malate, pH 6.5, temperature not specified in the publication, isozyme NAD-ME2); 11 mM for pyruvate (versus NAD+, pH 6.5, temperature not specified in the publication, isozyme NAD-ME2); 14 mM for pyruvate (versus (S)-malate, pH 6.5, temperature not specified in the publication, isozyme NAD-ME2)
KM: kinetic mechanisms of homodimers NAD-ME1 and NAD-ME2, and of NAD-ME heterodimer NAD-MEH, overview. The first 176 amino acids are associated with the differences observed in the kinetic mechanisms of the enzymes. Activity of NAD-ME1 in the direction of malate decarboxylation shows a hyperbolic response, proposed kinetic model for NAD-ME1. Isozyme NAD-ME2 follows a sequential ordered Bi-Ter mechanism. Kinetic properties and mechanism of chimeric mutant NAD-ME1q, overview; kinetic mechanisms of homodimers NAD-ME1 and NAD-ME2, and of NAD-ME heterodimer NAD-MEH, overview. The first 176 amino acids are associated with the differences observed in the kinetic mechanisms of the enzymes. Activity of NAD-ME1 in the direction of malate decarboxylation shows a hyperbolic response, proposed kinetic model for NAD-ME1. Kinetic properties and mechanism of chimeric mutant NAD-ME1q, overview; 1.1 mM for NAD+ (isozyme NAD-ME2, pH 6.5, temperature not specified in the publication); 2.6 mM for (S)-malate (isozyme NAD-ME2, pH 6.5, temperature not specified in the publication)
kcat: 46 s-1 for NAD+ (isozyme NAD-ME2, pH 6.5, temperature not specified in the publication); 46 s-1 for (S)-malate (isozyme NAD-ME2, pH 6.5, temperature not specified in the publication)
Function: interaction between NAD-ME1 and -ME2 generates a heteromeric enzyme NAD-MEH with a particular kinetic behaviour. The N-terminal region of NAD-ME1 and -ME2 is associated with the order of substrate binding. The chimeric enzyme NAD-ME1q, that is composed of the first 176 amino acid residues of NAD-ME2 and the central and C-terminal sequence of NAD-ME1, shows a hyperbolic behaviour for (S)-malate and NAD+. Product-inhibition pattern of NAD-ME1q with the three products supports a sequential ordered mechanism; physiological function (for a metabolic condition in which the mitochondrial NAD level is low and the (S)-malate level is high, the activity of homodimeric isozyme NAD-ME2 and/or heterodimer NAD-MEH would be preferred over that of homodimeric isozyme NAD-ME1)
Localisation: mitochondrion (isozyme NAD-ME1); mitochondrion (isozymes NAD-ME1 and NAD-ME2)
Variants: construction of a chimeric enzyme NAD-ME1q, that is composed of the first 176 amino acid residues of NAD-ME2 and the central and C-terminal sequence of NAD-ME1, NAD-ME1q shows a hyperbolic behaviour for (S)-malate and NAD+. Product-inhibition pattern of NAD-ME1q with the three products supports a sequential ordered mechanism
Subunits: dimer (isozymes NAD-ME1 and NAD-ME2 assemble as homo- and heterodimers, the latter is termed NAD-MEH, in vitro and in vivo. Interaction between NAD-ME1 and -ME2 generates a heteromeric enzyme NAD-MEH with a particular kinetic behaviour)
pH optimum: 6.5 (forward reaction, assay at)
Cloning: recombinant expression of NAD-ME1, NAD-ME2, and NAD-MEH
Purification: recombinant NAD-ME1, NAD-ME2, and NAD-MEH
Names used: NAD-malic enzyme; NAD-ME1; NAD-ME2; NAD-MEH

Sato, I.; Yoshikawa, J.; Furusawa, A.; Chiku, K.; Amachi, S.; Fujii, T. Isolation and properties of malic enzyme and its gene in Rhodopseudomonas palustris No. 7 (2010), Biosci. Biotechnol. Biochem., 74, 75-81.
Organisms: Rhodopseudomonas palustris, Rhodopseudomonas palustris No. 7
Protein: mao (A4F2S6) [Rhodopseudomonas palustris, Rhodopseudomonas palustris No. 7]
Natural substrates and products: (S)-malate + NAD+ -> pyruvate + NADH + H+ + CO2 [Rhodopseudomonas palustris, Rhodopseudomonas palustris No. 7]; (S)-malate + NADP+ -> pyruvate + NADPH + H+ + CO2 (NADP+ shows 22% of the activity with NAD+) [Rhodopseudomonas palustris, Rhodopseudomonas palustris No. 7]
Substrates and products: the enzyme shows 1% of the forward reaction activity in the reverse reaction and in decarboxylation oxaloacetate. D-malate and succinate are poor substrates showing 3.9% and 8.2% of the activity with (S)-malate [Rhodopseudomonas palustris, Rhodopseudomonas palustris No. 7]
Cofactors: the enzyme uses both NAD+ and NADP+ [Rhodopseudomonas palustris]; NAD+ (preferred cofactor) [Rhodopseudomonas palustris]; NADP+ [Rhodopseudomonas palustris]
Metals and ions: Co2+ (activates 7fold at 1-10 mM) [Rhodopseudomonas palustris]; Mg2+ (activates 12fold at 1 mM and 15fold at 10 mM) [Rhodopseudomonas palustris]; Mn2+ (activates 13fold at 1 mM and 15fold at 10 mM) [Rhodopseudomonas palustris]; malic enzyme activity is markedly enhanced by mono- and divalent cations [Rhodopseudomonas palustris]; NH4+ (activates 12fold at 1 mM and 20fold at 10 mM) [Rhodopseudomonas palustris]; Zn2+ (5fold activation at 5 mM, only slight activation at 10 mM) [Rhodopseudomonas palustris]
Inhibitors (-): acetyl-CoA (enzyme activity is allosterically regulated by acetyl-CoA, almost complete inhibition at 0.05 mM) [Rhodopseudomonas palustris]; Ca2+ (inhibits 30% at 1 mM and 60% at 10 mM) [Rhodopseudomonas palustris]; EDTA (complete inhibition at 0.1 mM) [Rhodopseudomonas palustris]; fructose 6-phosphate (competitive versus (S)-malate, 70% inhibition at 2.5 mM) [Rhodopseudomonas palustris]; Li+ (slight inhibition) [Rhodopseudomonas palustris]; Na+ (complete inhibition at 10 mM, no effect by Na+ at 1 mM) [Rhodopseudomonas palustris]; oxaloacetate (competitive versus (S)-malate, 20% inhibition at 2.5 mM) [Rhodopseudomonas palustris]
Ki: 0.36 mM for oxaloacetate (pH 7.2, 30°C, versus (S)-malate) [Rhodopseudomonas palustris]; 7.4 mM for fructose 6-phosphate (pH 7.2, 30°C, versus (S)-malate) [Rhodopseudomonas palustris]
KM: steady-state kinetics, overview [Rhodopseudomonas palustris]; 0.11 mM for NAD+ (pH 7.2, 30°C, with (S)-malate) [Rhodopseudomonas palustris]; 1.7 mM for (S)-malate (pH 7.2, 30°C, with NAD+) [Rhodopseudomonas palustris]; 1.8 mM for NADP+ (pH 7.2, 30°C, with (S)-malate) [Rhodopseudomonas palustris]; 15 mM for (S)-malate (pH 7.2, 30°C, with NADP+) [Rhodopseudomonas palustris]
kcat: 480 s-1 for (S)-malate (pH 7.2, 30°C, with NADP+) [Rhodopseudomonas palustris]; 520 s-1 for NADP+ (pH 7.2, 30°C, with (S)-malate) [Rhodopseudomonas palustris]; 720 s-1 for NAD+ (pH 7.2, 30°C, with (S)-malate) [Rhodopseudomonas palustris]; 770 s-1 for (S)-malate (pH 7.2, 30°C, with NAD+) [Rhodopseudomonas palustris]
kcat/KM: 2900 mM-1 s-1 for NADP+ (pH 7.2, 30°C, with (S)-malate) [Rhodopseudomonas palustris]; 3100 mM-1 s-1 for (S)-malate (pH 7.2, 30°C, with NAD+) [Rhodopseudomonas palustris]; 3300 mM-1 s-1 for (S)-malate (pH 7.2, 30°C, with NADP+) [Rhodopseudomonas palustris]; 6900 mM-1 s-1 for NAD+ (pH 7.2, 30°C, with (S)-malate) [Rhodopseudomonas palustris]
Specific activity: 64 µmol/min/mg (purified enzyme, pH 7.2, 30°C) [Rhodopseudomonas palustris]
Function: enzyme activity is allosterically regulated by acetyl-CoA [Rhodopseudomonas palustris]; physiological function (malic enzyme plays an important role in the metabolic regulation under photoheterotrophic conditions, carbon metabolic pathway, overview) [Rhodopseudomonas palustris]
Subunits: oligomer (x * 86000) [Rhodopseudomonas palustris]
Molecular weight: 86000 Da (x * 86000) [Rhodopseudomonas palustris]; 650000 Da [Rhodopseudomonas palustris]
pH optimum: 8 [Rhodopseudomonas palustris]
Temperature optimum: 50 °C [Rhodopseudomonas palustris]
pI: 6.3 (sequence calculation) [Rhodopseudomonas palustris]
pH stability: 8 (purified enzyme, most stable at) [Rhodopseudomonas palustris]
Thermal stability: 30 °C (purified enzyme, stable up to, loss of activity above) [Rhodopseudomonas palustris]; 70 °C (purified enzyme, almost complete inactivation) [Rhodopseudomonas palustris]
Storage: -80°C, purified native enzyme, 8 months, completely stable [Rhodopseudomonas palustris]
Cloning: DNA and amino acid sequence determination and analysis, expression in Escherichia coli strain JM109 [Rhodopseudomonas palustris]
Purification: native enzyme 1500fold to homogeneity by ammonium sulfate fractionation, anion exchange and hydrophobic interaction chromatography, adsorption chromatography, ultrafiltration, and gel filtration [Rhodopseudomonas palustris]
Names used: malic enzyme [Rhodopseudomonas palustris]

Tronconi, M.A.; Maurino, V.G.; Andreo, C.S.; Drincovich, M.F. Three different and tissue-specific NAD-malic enzymes generated by alternative subunit association in Arabidopsis thaliana (2010), J. Biol. Chem., 285, 11870-11879.
Organisms: Arabidopsis thaliana
Protein: NAD-ME2 (Q8L7K9), NAD-ME1 (Q9SIU0) (NAD-ME2 (Q8L7K9): isozyme NAD-ME2; NAD-ME1 (Q9SIU0): isozyme NAD-ME1)
Natural substrates and products: (S)-malate + NAD+ => pyruvate + NADH + H+ + CO2
Substrates and products: (S)-malate + NAD+ <=> pyruvate + NADH + H+ + CO2 (very low activity in the reverse reaction in vitro); NAD-ME1 does not perform decarboxylation of oxaloacetate; NAD-ME2 does not perform decarboxylation of oxaloacetate; NAD-MEH does not perform decarboxylation of oxaloacetate
Cofactors: NAD+
Metals and ions: Mn2+ (activates)
Activators (+): 2-oxoglutarate; acetyl-CoA; CoA (activation kinetics, overview); D-fructose 1,6-bisphosphate; fumarate; no activation by CoA and acetyl-CoA, poor activation by ATP and AMP; no activation by oxaloacetate, poor activation by ATP and AMP; poor activation by ATP and AMP; oxaloacetate; phosphoenolpyruvate
KM: kinetic analysis and comparison of the different isozymes MAD-ME1, NAD-ME2, and NAD-MEH, and of mutants NADME1q and NAD-ME2q, overview; 0.5 mM for NAD+ (pH 6.4, temperature not specified in the publication, NAD-ME1); 0.5 mM for NAD+ (pH 6.6, temperature not specified in the publication, NAD-ME2); 0.55 mM for NAD+ (pH 6.5, temperature not specified in the publication, NAD-MEH); 2.7 mM for (S)-malate (pH 6.5, temperature not specified in the publication, NAD-MEH); 3 mM for (S)-malate (pH 6.4, temperature not specified in the publication, NAD-ME1); 3 mM for (S)-malate (pH 6.6, temperature not specified in the publication, NAD-ME2)
kcat: 31.1 s-1 for NAD+ (pH 6.4, temperature not specified in the publication, NAD-ME1); 31.1 s-1 for (S)-malate (pH 6.4, temperature not specified in the publication, NAD-ME1); 39 s-1 for NAD+ (pH 6.5, temperature not specified in the publication, NAD-MEH); 39 s-1 for (S)-malate (pH 6.5, temperature not specified in the publication, NAD-MEH); 44.1 s-1 for NAD+ (pH 6.6, temperature not specified in the publication, NAD-ME2); 44.1 s-1 for (S)-malate (pH 6.6, temperature not specified in the publication, NAD-ME2)
kcat/KM: 10.3 mM-1 s-1 for (S)-malate (pH 6.4, temperature not specified in the publication, NAD-ME1); 14.2 mM-1 s-1 for (S)-malate (pH 6.5, temperature not specified in the publication, NAD-MEH); 14.7 mM-1 s-1 for (S)-malate (pH 6.6, temperature not specified in the publication, NAD-ME2); 60.2 mM-1 s-1 for NAD+ (pH 6.4, temperature not specified in the publication, NAD-ME1); 67 mM-1 s-1 for NAD+ (pH 6.5, temperature not specified in the publication, NAD-MEH); 88.2 mM-1 s-1 for NAD+ (pH 6.6, temperature not specified in the publication, NAD-ME2)
Function: identification of specific domains of the primary structure, which are involved in the differential allosteric regulation. Different properties of NAD-ME1, -2, and -H, mitochondrial NAD-ME activity may be regulated by varying native association in vivo, rendering enzymatic entities with distinct allosteric regulation to fulfill specific roles, overview
Localisation: mitochondrion
Source tissue: flower; flower (NAD-ME1and -2 subunits show a distinct patterns of accumulation in the separate components of the floral organ); leaf; root; sepal (NAD-MEH and NADME1 act in concert in this tissue); sepal (the NAD-ME1 subunit is present at a slightly higher proportion than the NAD-ME2 subunit, and thus, NAD-MEH and NADME1 act in concert in this tissue)
Variants: construction of two chimeras NADME1q and NAD-ME2q by interchanging the first 176 amino residues between NAD-ME1 and -2, altered regulation in comparison to the wild-type enzymes, overview
Subunits: isozyme NAD-ME1 primary structure and domain analysis, overview; isozyme NAD-ME2 primary structure and domain analysis, overview; isozyme NAD-MEH primary structure and domain analysis, overview
Molecular weight: 125000 Da (NAD-MEH, gel filtration)
pH optimum: 6.4 (NAD-ME1); 6.5 (NAD-MEH); 6.6 (NAD-ME2)
Cloning: expression of His-tagged NAD-ME1 and of mutants NADME1q and NAD-ME2q in Escherichia coli strain BL21(DE3); expression of His-tagged NAD-ME2 and mutants NADME1q and NAD-ME2q in Escherichia coli strain BL21(DE3); expression of His-tagged NAD-MEH in Escherichia coli strain BL21(DE3)
Purification: recombinant His-tagged NAD-ME1 and mutants NADME1q and NAD-ME2q from Escherichia coli strain BL21(DE3) by nickel affinity chromatography and gel filtration; recombinant His-tagged NAD-ME2 and mutants NADME1q and NAD-ME2q from Escherichia coli strain BL21(DE3) by nickel affinity chromatography and gel filteration; recombinant His-tagged NAD-MEH from Escherichia coli strain BL21(DE3) by nickel affinity chromatography and gel filtration
Names used: NAD-malic enzyme; NAD-ME1; NAD-ME2; NAD-MEH

Pongratz, R.L.; Kibbey, R.G.; Cline, G.W. Investigating the roles of mitochondrial and cytosolic malic enzyme in insulin secretion (2009), Methods Enzymol., 457, 425-450.
Organisms: Rattus norvegicus
Protein: isozyme ME2
Natural substrates and products: (S)-malate + NAD+ -> pyruvate + NADH + H+ + CO2
Cofactors: NAD+
Metals and ions: Mg2+ (activates)
KM: kinetics analysis of isozymes ME2 and ME3
Function: metabolism (the citrate-malate-pyruvate cycle serves to regenerate NAD+ and maintain glycolytic flux. Pyruvate cycles all lead to the exchange of reducing equivalents from mitochondrial NADH to cytosolic NADPH. Malic enzyme is integral to the coupling of metabolism with insulin secretion); physiological function (siRNA knockdown and isotopic labeling strategies to evaluate the role of cytosolic and mitochondrial isozymes of malic enzyme in facilitating malate-pyruvate cycling in the context of fuel-stimulated insulin secretion, overview)
Localisation: mitochondrion (isozymes ME2 and ME3)
Source tissue: INS-1 832/13 cell (insulinoma cells, isozyme ME2); pancreatic beta cell
Variants: siRNA knockout of ME2 in INS-1 832/13 beta-cells, siRNA knockdown and isotopic labeling strategies, method optimization, overview
pH optimum: 7.4 (assay at)
Temperature optimum: 37 °C (assay at)
Cloning: ME2, quantitative real time PCR expression analysis
Purification: native enzyme partially by preparation of mitochondria, method, overview
Names used: malic enzyme 2; ME2; mitochondrial malic enzyme

Rzepka, A.; Rut, G.; Krupa, J. Effect of abiotic stress factors on fluctuations in contents of malate and citrate and on malic enzyme activity in moss gametophores (2009), Photosynthetica, 47, 141-145.
Organisms: Mnium undulatum, Pilosella officinarum, Polytrichum commune, Polytrichum piliferum
Natural substrates and products: (S)-malate + NAD+ <=> pyruvate + NADH + H+ + CO2 [Polytrichum commune, Mnium undulatum, Pilosella officinarum]; L-malate + NAD+ <=> pyruvate + NADH + H+ + CO2 [Polytrichum piliferum]; comparison of enzyme activity in different species under different conditions, significant differences in the accumulation of malate between day and night, overview [Polytrichum commune, Polytrichum piliferum, Mnium undulatum, Pilosella officinarum]
Cofactors: NAD+ [Polytrichum commune, Polytrichum piliferum, Mnium undulatum, Pilosella officinarum]; NADH [Polytrichum commune, Polytrichum piliferum, Mnium undulatum, Pilosella officinarum]
Metals and ions: Mn2+ (activates) [Polytrichum commune, Polytrichum piliferum, Mnium undulatum, Pilosella officinarum]
Inhibitors (-): keeping plants in CO2-free air suppresses the activities of NAD-ME [Mnium undulatum, Pilosella officinarum, Polytrichum commune, Polytrichum piliferum]
Specific activity: changes in NADH contents in the leaves of plant species towards the end of the light or darkness periods, diurnal changes in malate and citrate contents in gametophores kept under control, hypoxia, high irradiance, drought stress, and CO2-free air conditions, comparison to other species, overiew [Polytrichum commune, Polytrichum piliferum, Mnium undulatum, Pilosella officinarum]
Localisation: chloroplast [Polytrichum commune, Polytrichum piliferum, Mnium undulatum, Pilosella officinarum]; cytosol [Polytrichum commune, Polytrichum piliferum, Mnium undulatum, Pilosella officinarum]
Source tissue: leaf [Polytrichum commune, Polytrichum piliferum, Mnium undulatum, Pilosella officinarum]
pH optimum: 8.3 (assay at) [Polytrichum commune, Polytrichum piliferum, Mnium undulatum, Pilosella officinarum]
Temperature optimum: 25 °C (assay at) [Polytrichum commune, Polytrichum piliferum, Mnium undulatum, Pilosella officinarum]
Names used: malic enzyme [Polytrichum commune, Polytrichum piliferum, Mnium undulatum, Pilosella officinarum]; NAD-malic enzyme [Polytrichum commune, Polytrichum piliferum, Mnium undulatum, Pilosella officinarum]; NAD-ME [Polytrichum commune, Polytrichum piliferum, Mnium undulatum, Pilosella officinarum]